Organism: Haemophilus influenzae (strain ATCC 51907 / DSM 11121 / KW20 / Rd)

Member: N-acetyllactosaminide alpha-2,3-sialyltransferase, gene lsgB (HI_1699), UniProt Q48211, EC 2.4.3.6
  a beta-D-galactosyl-(1->4)-N-acetyl-beta-D-glucosaminyl derivative + CMP-N-acetyl-beta-neuraminate = an N-acetyl-alpha-neuraminyl-(2->3)-beta-D-galactosyl-(1->4)-N-acetyl-beta-D-glucosaminyl derivative + CMP + H(+) [RHEA:52316] PMID:11842084
  Evidence for the pathway: experimental (PMID:11842084)

Pathway: lipooligosaccharide biosynthesis (bacterial outer membrane biogenesis) in Haemophilus influenzae (strain ATCC 51907 / DSM 11121 / KW20 / Rd).
